Left side:
- 1,5-bis(diphospho)-1D-myo-inositol 2,3,4,6-tetrakisphosphate [1,5-bis(diphospho)-1D-myo-inositol 2,3,4,6-tetrakisphosphate(13−)]: CHEBI:77983; formula C6H7O30P8, charge -13; SMILES O=P([O-])([O-])O[C@@H]1[C@@H](OP(=O)([O-])[O-])[C@H](OP(=O)([O-])OP(=O)([O-])[O-])[C@@H](OP(=O)([O-])[O-])[C@H](OP(=O)([O-])OP(=O)([O-])O)[C@@H]1OP(=O)([O-])[O-]
- 2 x H2O [water]: CHEBI:15377; formula H2O, charge 0; SMILES O
Right side:
- 1D-myo-inositol hexakisphosphate [myo-inositol hexakisphosphate(12−)]: CHEBI:58130; formula C6H6O24P6, charge -12; SMILES O=P([O-])([O-])O[C@H]1[C@H](OP(=O)([O-])[O-])[C@@H](OP(=O)([O-])[O-])[C@H](OP(=O)([O-])[O-])[C@@H](OP(=O)([O-])[O-])[C@H]1OP(=O)([O-])[O-]
- 2 x phosphate [hydrogenphosphate]: CHEBI:43474; formula HO4P, charge -2; SMILES O=P([O-])([O-])O
- 3 x H(+) [hydron]: CHEBI:15378; formula H, charge 1; SMILES [H+]
Status: approved, chemically balanced.

Literature: PMID:12105228

These participants make up RHEA:89035: 1,5-bis(diphospho)-1D-myo-inositol 2,3,4,6-tetrakisphosphate + 2 H2O = 1D-myo-inositol hexakisphosphate + 2 phosphate + 3 H(+)
